MNXR194986: acridone synthase

Reaction: Unknown (MNXM1104963) + 3 CO2 (MNXM13) + 4 CoA (MNXM727276) = 3 malonyl-CoA (MNXM1106093) + 4-Methylcinnamoyl-CoA (MNXM1137330)
Not balanced or not checked.
Compounds:
- Unknown (MNXM1104963; sabiorkM:7)
- CO2 (MNXM13; chebi:16526), CO2, charge 0, SMILES O=C=O
- CoA (MNXM727276; chebi:57287), C21H32N7O16P3S, charge -4, SMILES CC(C)(COP(=O)([O-])OP(=O)([O-])OC[C@H]1O[C@@H](N2C=NC3=C2N=CN=C3N)[C@H](O)[C@@H]1OP(=O)([O-])[O-])[C@@H](O)C(=O)NCCC(=O)NCCS
- malonyl-CoA (MNXM1106093; chebi:57384), C24H33N7O19P3S, charge -5, SMILES CC(C)(COP(=O)([O-])OP(=O)([O-])OC[C@H]1O[C@@H](N2C=NC3=C2N=CN=C3N)[C@H](O)[C@@H]1OP(=O)([O-])[O-])[C@@H](O)C(=O)NCCC(=O)NCCSC(=O)CC(=O)[O-]
- 4-Methylcinnamoyl-CoA (MNXM1137330; sabiorkM:31707)
EC numbers: 2.3.1.159 (acridone synthase); 2.3.1.74 (chalcone synthase)

The same reaction in each source database:
- SABIO-RK 15561: 3 Malonyl-CoA + 4-Methylcinnamoyl-CoA = Unknown + 4 Coenzyme A + 3 CO2
